Organism: Homo sapiens

Regulation collected from pathway and interaction resources:
E2F4 (Transcription factor E2F4) regulates transcription of [this gene product] [HTRIdb; PMID 17531812]
FOXP3 (Forkhead box protein P3) regulates transcription of [this gene product] [HTRIdb; PMID 20554955]

Intercellular roles and location: cell surface, intracellular, plasma membrane transmembrane, transmembrane, transmembrane predicted

Target: TMX3
Identifier: Q96JJ7
Protein name: Protein disulfide-isomerase TMX3